A biochemical reaction

Equation
3alpha,11beta,21-Trihydroxy-20-oxo-5beta-pregnan-18-al + NADP+ <=> 11beta,21-Dihydroxy-3,20-oxo-5beta-pregnan-18-al + NADPH + H+

Compounds
- NADPH (C00005, C21H30N7O17P3)
- NADP+ (C00006, C21H29N7O17P3)
- H+ (C00080, H)
- 11beta,21-Dihydroxy-3,20-oxo-5beta-pregnan-18-al (C05473, C21H30O5)
- 3alpha,11beta,21-Trihydroxy-20-oxo-5beta-pregnan-18-al (C05474, C21H32O5)

Substrate-product pairs
- NADPH / NADP+ (RC00001)
- 11beta,21-Dihydroxy-3,20-oxo-5beta-pregnan-18-al / 3alpha,11beta,21-Trihydroxy-20-oxo-5beta-pregnan-18-al (RC00144)

Pathways
- Steroid hormone biosynthesis (map00140)

The reaction described above: 3alpha,11beta,21-trihydroxy-20-oxo-5beta-pregnan-18-al:NADP+ oxidoreductase (B-specific)
KEGG reaction R04836

Enzymes
- 3alpha-hydroxysteroid 3-dehydrogenase (Si-specific) (EC 1.1.1.50)

Orthologs
- 3alpha-hydroxysteroid 3-dehydrogenase / chlordecone reductase (AKR1C4, K00037): human AKR1C4
